Proposed reactions in the phenylpyruvate and mandelate pathways in yeast and genes proposed to be involved in the phenylpyruvate/mandelate pathway for synthesis of benzenoids
The Mandelate Pathway, an Alternative to the Phenylalanine Ammonia Lyase Pathway for the Synthesis of Benzenoids in Ascomycete Yeasts. Maria Jose Valera, et al. Appl Environ Microbiol. 2020 Sep;86(17):e00701-20. PMC7440790, F4

Proposed reactions in the phenylpyruvate and mandelate pathways in yeast and genes proposed to be involved in the phenylpyruvate/mandelate pathway for synthesis of benzenoids. Interestingly, it has been reported that these enzymes in bacteria might use both phenylpyruvate- and 4-hydroxyphenylpyruvate-derived compounds as substrates (), and our results also suggest a double function in yeast.
